deoxynivalenol (part 5 of 5)
Sus scrofa, Comparative Toxicogenomics Database, MeSH C007262

- [deoxynivalenol affects regulation of cellular metabolic process] which results in decreased abundance of chinenoside V, in Intestinal Mucosa, Cell Line (PMID 35307453)
- [deoxynivalenol affects regulation of cellular metabolic process] which results in decreased abundance of Ciguatoxins, in Intestinal Mucosa, Cell Line (PMID 35307453)
- [deoxynivalenol affects regulation of cellular metabolic process] which results in decreased abundance of cyanogenic glycosides, in Intestinal Mucosa, Cell Line (PMID 35307453)
- [deoxynivalenol affects regulation of cellular metabolic process] which results in decreased abundance of cyclo(aspartyl-phenylalanyl), in Intestinal Mucosa, Cell Line (PMID 35307453)
- [deoxynivalenol affects regulation of cellular metabolic process] which results in decreased abundance of decahydro-3-hydroxy-5-(5'-hydroxyoctyl)-2-methylquinoline, in Intestinal Mucosa, Cell Line (PMID 35307453)
- [deoxynivalenol affects regulation of cellular metabolic process] which results in decreased abundance of dihydrodigoxin, in Intestinal Mucosa, Cell Line (PMID 35307453)
- [deoxynivalenol affects regulation of cellular metabolic process] which results in decreased abundance of dioleoylphosphatidic acid, in Intestinal Mucosa, Cell Line (PMID 35307453)
- [deoxynivalenol affects regulation of cellular metabolic process] which results in decreased abundance of docosahexaenoic acid monoacylglyceride, in Intestinal Mucosa, Cell Line (PMID 35307453)
- [deoxynivalenol affects regulation of cellular metabolic process] which results in decreased abundance of docosapentaenoic acid, in Intestinal Mucosa, Cell Line (PMID 35307453)
- [deoxynivalenol affects regulation of cellular metabolic process] which results in decreased abundance of Enalaprilat, in Intestinal Mucosa, Cell Line (PMID 35307453)
- [deoxynivalenol affects regulation of cellular metabolic process] which results in decreased abundance of galbanic acid, in Intestinal Mucosa, Cell Line (PMID 35307453)
- [deoxynivalenol affects regulation of cellular metabolic process] which results in decreased abundance of ginsenoside Ro, in Intestinal Mucosa, Cell Line (PMID 35307453)
- [deoxynivalenol affects regulation of cellular metabolic process] which results in decreased abundance of glycyl-4-hydroxyproline, in Intestinal Mucosa, Cell Line (PMID 35307453)
- [deoxynivalenol affects regulation of cellular metabolic process] which results in decreased abundance of glycylphenylalanine, in Intestinal Mucosa, Cell Line (PMID 35307453)
- [deoxynivalenol affects regulation of cellular metabolic process] which results in decreased abundance of glycyltryptophan, in Intestinal Mucosa, Cell Line (PMID 35307453)
- [deoxynivalenol affects regulation of cellular metabolic process] which results in decreased abundance of glycyltyrosine, in Intestinal Mucosa, Cell Line (PMID 35307453)
- [deoxynivalenol affects regulation of cellular metabolic process] which results in decreased abundance of goralatide, in Intestinal Mucosa, Cell Line (PMID 35307453)
- [deoxynivalenol affects regulation of cellular metabolic process] which results in decreased abundance of goshonoside-F5, in Intestinal Mucosa, Cell Line (PMID 35307453)
- [deoxynivalenol affects regulation of cellular metabolic process] which results in decreased abundance of lysophosphatidylethanolamine, in Intestinal Mucosa, Cell Line (PMID 35307453)
- [deoxynivalenol affects regulation of cellular metabolic process] which results in decreased abundance of lysyl aspartic acid, in Intestinal Mucosa, Cell Line (PMID 35307453)
- [deoxynivalenol affects regulation of cellular metabolic process] which results in decreased abundance of Melibiose, in Intestinal Mucosa, Cell Line (PMID 35307453)
- [deoxynivalenol affects regulation of cellular metabolic process] which results in decreased abundance of N-desmethyltoremifene, in Intestinal Mucosa, Cell Line (PMID 35307453)
- [deoxynivalenol affects regulation of cellular metabolic process] which results in decreased abundance of notoginsenoside R1, in Intestinal Mucosa, Cell Line (PMID 35307453)
- [deoxynivalenol affects regulation of cellular metabolic process] which results in decreased abundance of Phosphatidylethanolamines, in Intestinal Mucosa, Cell Line (PMID 35307453)
- [deoxynivalenol affects regulation of cellular metabolic process] which results in decreased abundance of Polysorbates, in Intestinal Mucosa, Cell Line (PMID 35307453)
- [deoxynivalenol affects regulation of cellular metabolic process] which results in decreased abundance of Porphobilinogen, in Intestinal Mucosa, Cell Line (PMID 35307453)
- [deoxynivalenol affects regulation of cellular metabolic process] which results in decreased abundance of pregnanetriolone, in Intestinal Mucosa, Cell Line (PMID 35307453)
- [deoxynivalenol affects regulation of cellular metabolic process] which results in decreased abundance of prolyl-4-hydroxyproline, in Intestinal Mucosa, Cell Line (PMID 35307453)
- [deoxynivalenol affects regulation of cellular metabolic process] which results in decreased abundance of prolyl-proline, in Intestinal Mucosa, Cell Line (PMID 35307453)
- [deoxynivalenol affects regulation of cellular metabolic process] which results in decreased abundance of ropinirole metabolite, in Intestinal Mucosa, Cell Line (PMID 35307453)
- [deoxynivalenol affects regulation of cellular metabolic process] which results in decreased abundance of Sphingosine, in Intestinal Mucosa, Cell Line (PMID 35307453)
- [deoxynivalenol affects regulation of cellular metabolic process] which results in decreased abundance of Sphingosine analog, in Intestinal Mucosa, Cell Line (PMID 35307453)
- [deoxynivalenol affects regulation of cellular metabolic process] which results in decreased abundance of ternatin (flavonoid), in Intestinal Mucosa, Cell Line (PMID 35307453)
- [deoxynivalenol affects regulation of cellular metabolic process] which results in decreased abundance of Testosterone, in Intestinal Mucosa, Cell Line (PMID 35307453)
- [deoxynivalenol affects regulation of cellular metabolic process] which results in decreased abundance of trandolaprilat, in Intestinal Mucosa, Cell Line (PMID 35307453)
- [deoxynivalenol affects regulation of cellular metabolic process] which results in decreased abundance of tyrosyl-proline, in Intestinal Mucosa, Cell Line (PMID 35307453)
- [deoxynivalenol affects regulation of cellular metabolic process] which results in decreased abundance of xanthosine, in Intestinal Mucosa, Cell Line (PMID 35307453)
- [deoxynivalenol affects regulation of cellular metabolic process] which results in increased abundance of 2-Aminoadipic Acid, in Intestinal Mucosa, Cell Line (PMID 35307453)
- [deoxynivalenol affects regulation of cellular metabolic process] which results in increased abundance of 3-cyanoalanine, in Intestinal Mucosa, Cell Line (PMID 35307453)
- [deoxynivalenol affects regulation of cellular metabolic process] which results in increased abundance of 4,6-diamino-5-N-formamidopyrimidine, in Intestinal Mucosa, Cell Line (PMID 35307453)
- [deoxynivalenol affects regulation of cellular metabolic process] which results in increased abundance of 8-hydroxythioguanine, in Intestinal Mucosa, Cell Line (PMID 35307453)
- [deoxynivalenol affects regulation of cellular metabolic process] which results in increased abundance of adenosine 3'-phosphate-5'-phosphate, in Intestinal Mucosa, Cell Line (PMID 35307453)
- [deoxynivalenol affects regulation of cellular metabolic process] which results in increased abundance of Adenosine Diphosphate, in Intestinal Mucosa, Cell Line (PMID 35307453)
- [deoxynivalenol affects regulation of cellular metabolic process] which results in increased abundance of Adenosine Monophosphate, in Intestinal Mucosa, Cell Line (PMID 35307453)
- [deoxynivalenol affects regulation of cellular metabolic process] which results in increased abundance of androstane-3,17-diol glucuronide, in Intestinal Mucosa, Cell Line (PMID 35307453)
- [deoxynivalenol affects regulation of cellular metabolic process] which results in increased abundance of Cytidine Diphosphate, in Intestinal Mucosa, Cell Line (PMID 35307453)
- [deoxynivalenol affects regulation of cellular metabolic process] which results in increased abundance of deoxyguanosine triphosphate, in Intestinal Mucosa, Cell Line (PMID 35307453)
- [deoxynivalenol affects regulation of cellular metabolic process] which results in increased abundance of gamma-glutamyl-S-allylcysteine, in Intestinal Mucosa, Cell Line (PMID 35307453)
- [deoxynivalenol affects regulation of cellular metabolic process] which results in increased abundance of gamma-glutamylvaline, in Intestinal Mucosa, Cell Line (PMID 35307453)
- [deoxynivalenol affects regulation of cellular metabolic process] which results in increased abundance of Glutathione, in Intestinal Mucosa, Cell Line (PMID 35307453)
- [deoxynivalenol affects regulation of cellular metabolic process] which results in increased abundance of Glutathione Disulfide, in Intestinal Mucosa, Cell Line (PMID 35307453)
- [deoxynivalenol affects regulation of cellular metabolic process] which results in increased abundance of Glycerylphosphorylcholine, in Intestinal Mucosa, Cell Line (PMID 35307453)
- [deoxynivalenol affects regulation of cellular metabolic process] which results in increased abundance of kinetensin metabolite, in Intestinal Mucosa, Cell Line (PMID 35307453)
- [deoxynivalenol affects regulation of cellular metabolic process] which results in increased abundance of lysophosphatidic acid, in Intestinal Mucosa, Cell Line (PMID 35307453)
- [deoxynivalenol affects regulation of cellular metabolic process] which results in increased abundance of N-acetylglutamic acid, in Intestinal Mucosa, Cell Line (PMID 35307453)
- [deoxynivalenol affects regulation of cellular metabolic process] which results in increased abundance of NADP, in Intestinal Mucosa, Cell Line (PMID 35307453)
- [deoxynivalenol affects regulation of cellular metabolic process] which results in increased abundance of S-(1,2-dicarboxyethyl)glutathione, in Intestinal Mucosa, Cell Line (PMID 35307453)
- [deoxynivalenol affects regulation of cellular metabolic process] which results in increased abundance of Uridine Diphosphate, in Intestinal Mucosa, Cell Line (PMID 35307453)
- [deoxynivalenol affects regulation of cellular metabolic process] which results in increased abundance of Uridine Diphosphate Galactose, in Intestinal Mucosa, Cell Line (PMID 35307453)
- [deoxynivalenol affects regulation of cellular metabolic process] which results in increased abundance of Uridine Diphosphate Glucuronic Acid, in Intestinal Mucosa, Cell Line (PMID 35307453)
- [deoxynivalenol affects regulation of cellular metabolic process] which results in increased abundance of Uridine Diphosphate N-Acetylglucosamine, in Intestinal Mucosa, Cell Line (PMID 35307453)
- deoxynivalenol affects regulation of establishment of endothelial barrier, in Intestines, Epithelial Cells, Cell Line (PMID 33817499)
- sodium metabisulfite inhibits the reaction [deoxynivalenol affects regulation of establishment of endothelial barrier], in Intestines, Epithelial Cells, Cell Line (PMID 33817499)
- deoxynivalenol affects regulation of glucose metabolic process, in Intestinal Mucosa, Cell Line (PMID 35307453)
- [deoxynivalenol affects regulation of glucose metabolic process] which results in decreased abundance of Adenosine Triphosphate, in Intestinal Mucosa, Cell Line (PMID 35307453)
- [deoxynivalenol affects regulation of glucose metabolic process] which results in decreased abundance of Glucose, in Intestinal Mucosa, Cell Line (PMID 35307453)
- [deoxynivalenol affects regulation of glucose metabolic process] which results in decreased abundance of Lactic Acid, in Intestinal Mucosa, Cell Line (PMID 35307453)
- [deoxynivalenol affects regulation of glucose metabolic process] which results in decreased abundance of Proline, in Intestinal Mucosa, Cell Line (PMID 35307453)
- [deoxynivalenol affects regulation of glucose metabolic process] which results in decreased abundance of Pyruvic Acid, in Intestinal Mucosa, Cell Line (PMID 35307453)
- [deoxynivalenol affects regulation of glucose metabolic process] which results in increased abundance of Adenosine Diphosphate, in Intestinal Mucosa, Cell Line (PMID 35307453)
- [deoxynivalenol affects regulation of glucose metabolic process] which results in increased abundance of Adenosine Monophosphate, in Intestinal Mucosa, Cell Line (PMID 35307453)
- [deoxynivalenol affects regulation of glucose metabolic process] which results in increased abundance of Aspartic Acid, in Intestinal Mucosa, Cell Line (PMID 35307453)
- [deoxynivalenol affects regulation of glucose metabolic process] which results in increased abundance of Glutamic Acid, in Intestinal Mucosa, Cell Line (PMID 35307453)
- deoxynivalenol affects regulation of metabolic process, in Serum (PMID 35307453)
- [deoxynivalenol affects regulation of metabolic process] which results in decreased abundance of 1,2,3,4-tetrahydro-beta-carboline-3-carboxylic acid, in Serum (PMID 35307453)
- [deoxynivalenol affects regulation of metabolic process] which results in decreased abundance of 13-hydroperoxy-9,11-octadecadienoic acid, in Serum (PMID 35307453)
- [deoxynivalenol affects regulation of metabolic process] which results in decreased abundance of 16-hydroxyhexadecanoate, in Serum (PMID 35307453)
- [deoxynivalenol affects regulation of metabolic process] which results in decreased abundance of 2,3-trimethylene-4-quinazolone, in Serum (PMID 35307453)
- [deoxynivalenol affects regulation of metabolic process] which results in decreased abundance of 3-Hydroxyanthranilic Acid, in Serum (PMID 35307453)
- [deoxynivalenol affects regulation of metabolic process] which results in decreased abundance of 3-methylglutarylcarnitine, in Serum (PMID 35307453)
- [deoxynivalenol affects regulation of metabolic process] which results in decreased abundance of 4-ethylphenyl sulfate, in Serum (PMID 35307453)
- [deoxynivalenol affects regulation of metabolic process] which results in decreased abundance of 5-fluorouridine, in Serum (PMID 35307453)
- [deoxynivalenol affects regulation of metabolic process] which results in decreased abundance of 5-Hydroxytryptophan, in Serum (PMID 35307453)
- [deoxynivalenol affects regulation of metabolic process] which results in decreased abundance of 9-hydroxy-10,12-octadecadienoic acid, in Serum (PMID 35307453)
- [deoxynivalenol affects regulation of metabolic process] which results in decreased abundance of acetylleucine, in Serum (PMID 35307453)
- [deoxynivalenol affects regulation of metabolic process] which results in decreased abundance of alpha-methylphenylalanine, in Serum (PMID 35307453)
- [deoxynivalenol affects regulation of metabolic process] which results in decreased abundance of alpha-nicotyrine, in Serum (PMID 35307453)
- [deoxynivalenol affects regulation of metabolic process] which results in decreased abundance of Ascorbic Acid, in Serum (PMID 35307453)
- [deoxynivalenol affects regulation of metabolic process] which results in decreased abundance of aspartyl-phenylalanine, in Serum (PMID 35307453)
- [deoxynivalenol affects regulation of metabolic process] which results in decreased abundance of brassitin, in Serum (PMID 35307453)
- [deoxynivalenol affects regulation of metabolic process] which results in decreased abundance of calcifediol lactone, in Serum (PMID 35307453)
- [deoxynivalenol affects regulation of metabolic process] which results in decreased abundance of cinnamoylglycine, in Serum (PMID 35307453)
- [deoxynivalenol affects regulation of metabolic process] which results in decreased abundance of dictyoquinazol C, in Serum (PMID 35307453)
- [deoxynivalenol affects regulation of metabolic process] which results in decreased abundance of indoleacrylic acid, in Serum (PMID 35307453)
- [deoxynivalenol affects regulation of metabolic process] which results in decreased abundance of isokobusone, in Serum (PMID 35307453)
- [deoxynivalenol affects regulation of metabolic process] which results in decreased abundance of kelampayoside A, in Serum (PMID 35307453)
- [deoxynivalenol affects regulation of metabolic process] which results in decreased abundance of Leukotriene D4, in Serum (PMID 35307453)
- [deoxynivalenol affects regulation of metabolic process] which results in decreased abundance of Lysophosphatidylcholines, in Serum (PMID 35307453)
- [deoxynivalenol affects regulation of metabolic process] which results in decreased abundance of lysophosphatidylethanolamine, in Serum (PMID 35307453)
- [deoxynivalenol affects regulation of metabolic process] which results in decreased abundance of MSH Release-Inhibiting Hormone, in Serum (PMID 35307453)
- [deoxynivalenol affects regulation of metabolic process] which results in decreased abundance of N-acetyltryptophan, in Serum (PMID 35307453)
- [deoxynivalenol affects regulation of metabolic process] which results in decreased abundance of N-acetylvaline, in Serum (PMID 35307453)
- [deoxynivalenol affects regulation of metabolic process] which results in decreased abundance of Nalidixic Acid, in Serum (PMID 35307453)
- [deoxynivalenol affects regulation of metabolic process] which results in decreased abundance of N'-formylkynurenine, in Serum (PMID 35307453)
- [deoxynivalenol affects regulation of metabolic process] which results in decreased abundance of nicotinamide-beta-riboside metabolite, in Serum (PMID 35307453)
- [deoxynivalenol affects regulation of metabolic process] which results in decreased abundance of nicotinuric acid, in Serum (PMID 35307453)
- [deoxynivalenol affects regulation of metabolic process] which results in decreased abundance of pelargonic acid, in Serum (PMID 35307453)
- [deoxynivalenol affects regulation of metabolic process] which results in decreased abundance of pyridoxine 5-phosphate, in Serum (PMID 35307453)
- [deoxynivalenol affects regulation of metabolic process] which results in decreased abundance of safingol, in Serum (PMID 35307453)
- [deoxynivalenol affects regulation of metabolic process] which results in decreased abundance of Taurocholic Acid, in Serum (PMID 35307453)
- [deoxynivalenol affects regulation of metabolic process] which results in decreased abundance of trifolirhizin, in Serum (PMID 35307453)
- [deoxynivalenol affects regulation of metabolic process] which results in decreased abundance of Triterpenes, in Serum (PMID 35307453)
- [deoxynivalenol affects regulation of metabolic process] which results in decreased abundance of tryptophanol, in Serum (PMID 35307453)
- [deoxynivalenol affects regulation of metabolic process] which results in decreased abundance of ursodoxicoltaurine, in Serum (PMID 35307453)
- [deoxynivalenol affects regulation of metabolic process] which results in decreased abundance of validamycins, in Serum (PMID 35307453)
- [deoxynivalenol affects regulation of metabolic process] which results in increased abundance of allopregnan-20 alpha-ol-3-one, in Serum (PMID 35307453)
- [deoxynivalenol affects regulation of metabolic process] which results in increased abundance of Ancitabine, in Serum (PMID 35307453)
- [deoxynivalenol affects regulation of metabolic process] which results in increased abundance of Betaine, in Serum (PMID 35307453)
- [deoxynivalenol affects regulation of metabolic process] which results in increased abundance of Cardiolipins, in Serum (PMID 35307453)
- [deoxynivalenol affects regulation of metabolic process] which results in increased abundance of Phosphatidylcholines, in Serum (PMID 35307453)
- [deoxynivalenol affects regulation of metabolic process] which results in increased abundance of Phosphatidylethanolamines, in Serum (PMID 35307453)
- [deoxynivalenol affects regulation of metabolic process] which results in increased abundance of rimiterol metabolite, in Serum (PMID 35307453)
- [deoxynivalenol affects regulation of metabolic process] which results in increased abundance of Sphingomyelins, in Serum (PMID 35307453)
- [deoxynivalenol affects regulation of metabolic process] which results in increased abundance of Taurine, in Serum (PMID 35307453)
- deoxynivalenol results in decreased regulation of mitochondrion organization, in Intestinal Mucosa, Cell Line (PMID 35307453)
- deoxynivalenol results in decreased regulation of mitochondrion organization, in Jejunum, Intestinal Mucosa (PMID 35307453)
- deoxynivalenol affects ribonucleoside metabolic process, in Jejunum, Enterocytes, Cell Line (PMID 37257635)
- [deoxynivalenol affects ribonucleoside metabolic process] which affects the abundance of Cytidine, in Jejunum, Enterocytes, Cell Line (PMID 37257635)
- deoxynivalenol affects sphingosine metabolic process, in Jejunum, Enterocytes, Cell Line (PMID 37257635)
- [deoxynivalenol affects sphingosine metabolic process] which affects the abundance of N-acetylsphingosine, in Jejunum, Enterocytes, Cell Line (PMID 37257635)
- [deoxynivalenol affects sphingosine metabolic process] which affects the abundance of phytosphingosine, in Jejunum, Enterocytes, Cell Line (PMID 37257635)
- [deoxynivalenol affects sphingosine metabolic process] which affects the abundance of Sphingosine, in Jejunum, Enterocytes, Cell Line (PMID 37257635)
- deoxynivalenol results in decreased succinate dehydrogenase activity, in Spleen, Lymphocytes, Cells, Cultured (PMID 32302720)
- deoxynivalenol results in decreased succinate dehydrogenase (ubiquinone) activity, in Spleen, Lymphocytes, Cells, Cultured, Mitochondria (PMID 32302720)
- Acetylcysteine inhibits the reaction [Zearalenone promotes the reaction [fumonisin B1 promotes the reaction [deoxynivalenol results in decreased superoxide dismutase activity]]], in Kidney, Cell Line (PMID 29109043)
- deoxynivalenol results in decreased superoxide dismutase activity, in Kidney, Cell Line (PMID 29109043)
- deoxynivalenol results in decreased superoxide dismutase activity, in Spleen, Lymphocytes, Cells, Cultured (PMID 32302720)
- deoxynivalenol results in decreased superoxide dismutase activity, in Jejunum, Epithelial Cells, Cell Line (PMID 37120089)
- fumonisin B1 promotes the reaction [deoxynivalenol results in decreased superoxide dismutase activity], in Kidney, Cell Line (PMID 29109043)
- Melatonin inhibits the reaction [deoxynivalenol results in decreased superoxide dismutase activity], in Jejunum, Epithelial Cells, Cell Line (PMID 37120089)
- Zearalenone promotes the reaction [deoxynivalenol results in decreased superoxide dismutase activity], in Kidney, Cell Line (PMID 29109043)
- Zearalenone promotes the reaction [fumonisin B1 promotes the reaction [deoxynivalenol results in decreased superoxide dismutase activity]], in Kidney, Cell Line (PMID 29109043)
- deoxynivalenol affects taurine metabolic process, in Jejunum, Enterocytes, Cell Line (PMID 37257635)
- [deoxynivalenol affects taurine metabolic process] which affects the abundance of Taurine, in Jejunum, Enterocytes, Cell Line (PMID 37257635)
- [deoxynivalenol affects taurine metabolic process] which affects the abundance of ursodoxicoltaurine, in Jejunum, Enterocytes, Cell Line (PMID 37257635)
- deoxynivalenol results in decreased tight junction organization, in Jejunum, Intestinal Mucosa (PMID 35307453)
- deoxynivalenol results in decreased tight junction organization, in Intestinal Mucosa, Cell Line (PMID 35307453)
- deoxynivalenol results in decreased tight junction organization, in Jejunum, Epithelial Cells, Cell Line (PMID 36596350)
- [deoxynivalenol results in decreased tight junction organization] which results in increased transport of fluorescein isothiocyanate dextran, in Jejunum, Epithelial Cells, Cell Line (PMID 36596350)
- Rosiglitazone inhibits the reaction [deoxynivalenol results in decreased tight junction organization], in Jejunum, Epithelial Cells, Cell Line (PMID 36596350)
- Rosiglitazone inhibits the reaction [[deoxynivalenol results in decreased tight junction organization] which results in increased transport of fluorescein isothiocyanate dextran], in Jejunum, Epithelial Cells, Cell Line (PMID 36596350)
- T 0070907 inhibits the reaction [Rosiglitazone inhibits the reaction [deoxynivalenol results in decreased tight junction organization]], in Jejunum, Epithelial Cells, Cell Line (PMID 36596350)
- T 0070907 inhibits the reaction [Rosiglitazone inhibits the reaction [[deoxynivalenol results in decreased tight junction organization] which results in increased transport of fluorescein isothiocyanate dextran]], in Jejunum, Epithelial Cells, Cell Line (PMID 36596350)
- T 0070907 inhibits the reaction [Troglitazone inhibits the reaction [deoxynivalenol results in decreased tight junction organization]], in Jejunum, Epithelial Cells, Cell Line (PMID 36596350)
- T 0070907 inhibits the reaction [Troglitazone inhibits the reaction [[deoxynivalenol results in decreased tight junction organization] which results in increased transport of fluorescein isothiocyanate dextran]], in Jejunum, Epithelial Cells, Cell Line (PMID 36596350)
- Troglitazone inhibits the reaction [deoxynivalenol results in decreased tight junction organization], in Jejunum, Epithelial Cells, Cell Line (PMID 36596350)
- Troglitazone inhibits the reaction [[deoxynivalenol results in decreased tight junction organization] which results in increased transport of fluorescein isothiocyanate dextran], in Jejunum, Epithelial Cells, Cell Line (PMID 36596350)
- deoxynivalenol affects tricarboxylic acid cycle, in Intestinal Mucosa, Cell Line (PMID 35307453)
- [deoxynivalenol affects tricarboxylic acid cycle] which results in decreased abundance of Ketoglutaric Acids, in Intestinal Mucosa, Cell Line (PMID 35307453)
- [deoxynivalenol affects tricarboxylic acid cycle] which results in decreased abundance of malic acid, in Intestinal Mucosa, Cell Line (PMID 35307453)
- [deoxynivalenol affects tricarboxylic acid cycle] which results in increased abundance of Aconitic Acid, in Intestinal Mucosa, Cell Line (PMID 35307453)
- [deoxynivalenol affects tricarboxylic acid cycle] which results in increased abundance of Citric Acid, in Intestinal Mucosa, Cell Line (PMID 35307453)
- [deoxynivalenol affects tricarboxylic acid cycle] which results in increased abundance of Succinic Acid, in Intestinal Mucosa, Cell Line (PMID 35307453)
- deoxynivalenol affects tricarboxylic acid metabolic process, in Jejunum, Enterocytes, Cell Line (PMID 37257635)
- [deoxynivalenol affects tricarboxylic acid metabolic process] which affects the abundance of Citric Acid, in Jejunum, Enterocytes, Cell Line (PMID 37257635)
- deoxynivalenol results in decreased ubiquinol-cytochrome-c reductase activity, in Spleen, Lymphocytes, Cells, Cultured, Mitochondria (PMID 32302720)
- deoxynivalenol affects uracil metabolic process, in Jejunum, Enterocytes, Cell Line (PMID 37257635)
- [deoxynivalenol affects uracil metabolic process] which affects the abundance of Uracil, in Jejunum, Enterocytes, Cell Line (PMID 37257635)
- deoxynivalenol results in increased vacuole organization, in Hippocampus, Neurons, Cells, Cultured, Cytoplasm (PMID 32229166)
- deoxynivalenol affects xanthosine metabolic process, in Jejunum, Enterocytes, Cell Line (PMID 37257635)
- [deoxynivalenol affects xanthosine metabolic process] which affects the abundance of xanthosine, in Jejunum, Enterocytes, Cell Line (PMID 37257635)
